Ortholog: paired box protein 3/7
KEGG ortholog K09381
Symbol: PAX3_7

Pathways
Transcriptional misregulation in cancer (map05202)

Diseases
Rhabdomyosarcoma (H00037)
Craniofacial-deafness-hand syndrome (H00446)
Waardenburg syndrome (H00759)
Congenital myopathy (H01810)

Functional classification
KEGG Orthology (KO) > Brite Hierarchies > Protein families: genetic information processing > Transcription factors
Transcription factors > Eukaryotic type > Helix-turn-helix > Homeo domain Paired-related

Genes in model organisms
Homo sapiens (human): PAX3, PAX7
Mus musculus (house mouse): Pax3, Pax7
Drosophila melanogaster (fruit fly): gsb-n, gsb, prd
Caenorhabditis elegans (nematode): pax-3
Rattus norvegicus (rat): Pax3, Pax7
Danio rerio (zebrafish): pax3b, pax3a, pax7a, pax7b

References
Sato T et al. Neural crest determination by co-activation of Pax3 and Zic1 genes in Xenopus ectoderm. Development 132:2355-63 (2005) doi:10.1242/dev.01823
Lang D et al. PAX genes: roles in development, pathophysiology, and cancer. Biochem Pharmacol 73:1-14 (2007) doi:10.1016/j.bcp.2006.06.024
